# cullin 1
KEGG ortholog K03347
Symbol: CUL1, CDC53

Pathways
* Cell cycle (map04110)
* Cell cycle - yeast (map04111)
* Oocyte meiosis (map04114)
* Ubiquitin mediated proteolysis (map04120)
* Protein processing in endoplasmic reticulum (map04141)
* Wnt signaling pathway (map04310)
* Hedgehog signaling pathway (map04340)
* Hedgehog signaling pathway - fly (map04341)
* TGF-beta signaling pathway (map04350)
* Circadian rhythm (map04710)
* Shigellosis (map05131)
* Human immunodeficiency virus 1 infection (map05170)
* Pathways in cancer (map05200)

Functional classification
* KEGG Orthology (KO) > Brite Hierarchies > Protein families: genetic information processing > Ubiquitin system
* Ubiquitin system > Ubiquitin ligases (E3) > Multi subunit type E3 > SCF complex > Cullin

Genes in model organisms
* Homo sapiens (human): CUL1
* Mus musculus (house mouse): Cul1
* Drosophila melanogaster (fruit fly): Cul6, Cul1
* Caenorhabditis elegans (nematode): cul-1, cul-6
* Saccharomyces cerevisiae (budding yeast): CDC53
* Arabidopsis thaliana (thale cress): CUL2, AT1G43140, AT1G59790, AT1G59800, CUL1
* Rattus norvegicus (rat): Cul1
* Danio rerio (zebrafish): cul1a, cul1b
* Schizosaccharomyces pombe (fission yeast): cul1
* Oryza sativa japonica (Japanese rice): 4325735, 4325736, 4337820

Cross-references
* COG: COG5647

References
* Petroski MD and Deshaies RJ. Function and regulation of cullin-RING ubiquitin ligases. Nat Rev Mol Cell Biol 6:9-20 (2005) doi:10.1038/nrm1547
* Patton EE et al. Cdc53 is a scaffold protein for multiple Cdc34/Skp1/F-box proteincomplexes that regulate cell division and methionine biosynthesis in yeast. Genes Dev 12:692-705 (1998) PMID:9499404
* Kipreos ET et al. cul-1 is required for cell cycle exit in C. elegans and identifies a novel gene family. Cell 85:829-39 (1996) PMID:8681378
